Dapp1: innate immunity interactions
Curated in InnateDB. Organism: Mus musculus.

- Map4k1 physically associates with Dapp1 (physical association). anti bait coimmunoprecipitation, B cell, B-lymphoblastoid cell line, PMID 14563325